Pathway figure: Health monitoring in birds using bio-loggers and whole blood transcriptomics
Paper: Health monitoring in birds using bio-loggers and whole blood transcriptomics. Elinor Jax, et al. Sci Rep. 2021;11:10815. PMC8144624, F5
Candidate Homo sapiens genes, from OCR of the figure and alias matching: INTU, CYLD, TKFC, ATG12, ATG5, NLRX1, MAFK, CHUK, CXCL10, TW, AN
Candidate Mus musculus genes, from OCR of the figure and alias matching: Intu, Ve, Cyld, Tkfc, Atg12, Atg5, Nlrx1, Traf2, Mafk, Tank, ap, Mapk10, Chuk, Mapk12, Mapk14, Cxcl10, pr, Apo, tp

Caption: Log2 fold changes of the expression level between the poly I:C and control treatments mapped on the RIG-I like receptor signaling pathway from the KEGG database–. Red indicates that the gene expression was higher, and blue indicates that the gene expression was lower in the poly I:C treatment group than in the control group. White indicates no change or a similar change in the poly I:C treatment group as in the control group. Each box represents one gene in the pathway and the columns within the box show the gene expression fold change for the four time points; 3, 6, 12 and 24 hps from left to right. For more details see http://orn-files.iwww.mpg.de/dgeviz/RIG_PICButton.html.
